# PDHK family
Class: enzyme

Members:
1. pyruvate dehydrogenase kinase 1: PDK1 (pyruvate dehydrogenase kinase 1)
2. pyruvate dehydrogenase kinase 2: PDK2 (pyruvate dehydrogenase kinase 2)
3. pyruvate dehydrogenase kinase 3: PDK3 (pyruvate dehydrogenase kinase 3)
4. pyruvate dehydrogenase kinase 4: PDK4 (pyruvate dehydrogenase kinase 4)